Reaction: 1,2-Diacyl-sn-glycerol(16:1(9Z)/20:5(5Z,8Z,11Z,14Z,17Z)) (MNXM1091529) + Phosphatidylethanolamine(18:2(9Z,12Z)/20:4(5Z,8Z,11Z,14Z)) (MNXM1093895) = 1-18:2(9Z,12Z)-2-lysophosphatidylethanolamine (MNXM1091656) + Triacylglycerol (16:1(9Z)/20:5(5Z,8Z,11Z,14Z,17Z)/20:4(5Z,8Z,11Z,14Z)) (MNXM1094209)
Not balanced or not checked.
Compounds:
- 1,2-Diacyl-sn-glycerol(16:1(9Z)/20:5(5Z,8Z,11Z,14Z,17Z)) (MNXM1091529; biggM:12dgr1619Z205n3)
- Phosphatidylethanolamine(18:2(9Z,12Z)/20:4(5Z,8Z,11Z,14Z)) (MNXM1093895; biggM:pe182n6204n6)
- 1-18:2(9Z,12Z)-2-lysophosphatidylethanolamine (MNXM1091656; biggM:1agpe182)
- Triacylglycerol (16:1(9Z)/20:5(5Z,8Z,11Z,14Z,17Z)/20:4(5Z,8Z,11Z,14Z)) (MNXM1094209; biggM:tag1619Z205n3204n6)

The same reaction in each source database:
- BiGG: 1-18:2(9Z,12Z)-2-lysophosphatidylethanolamine + Triacylglycerol (16:1(9Z)/20:5(5Z,8Z,11Z,14Z,17Z)/20:4(5Z,8Z,11Z,14Z)) = 1,2-Diacyl-sn-glycerol(16:1(9Z)/20:5(5Z,8Z,11Z,14Z,17Z)) + Phosphatidylethanolamine(18:2(9Z,12Z)/20:4(5Z,8Z,11Z,14Z))

Names: Phospholipid: diacylglycerol acyltransferase (16:1(9Z)/20:5(5Z,8Z,11Z,14Z,17Z)/20:4(5Z,8Z,11Z,14Z))

Source identifiers: BiGG PLDAGAT_HDE_EPA_ARA_PE_13_c
MetaNetX MNXR161239
